Regulon: RbsR regulon
Species: Burkholderia cepacia AMMD
Database: RegPrecise 3
Biological process: Ribose utilization
Effector: Ribose
Regulator family: LacI
Regulator locus tag: Bamb_1506
Regulog: RbsR - Burkholderia
Regulator type: Transcription factor
Regulation mode: repressor
Size: 5 genes in 1 operons
Method: comparative genomics reconstruction; positions are relative to the first gene's start codon

Regulated operons:
- rbsB-rbsA-rbsC-rbsR-rbsK. Site: GGGCGCAAACGTTTGCTCGC at -77 (score 6.7). Genes: rbsB (Bamb_1503): Ribose ABC transport system, periplasmic ribose-binding protein RbsB (TC 3.A.1.2.1); rbsA (Bamb_1504): Ribose ABC transport system, ATP-binding protein RbsA (TC 3.A.1.2.1); rbsC (Bamb_1505): Ribose ABC transport system, permease protein RbsC (TC 3.A.1.2.1); rbsR (Bamb_1506): Transcriptional repressor of ribose utilization, LacI family; rbsK (Bamb_1507): Ribokinase (EC 2.7.1.15).
